Pathway figure: Lipopolysaccharide Induces Degradation of Connexin43 in Rat Astrocytes via the Ubiquitin-Proteasome Proteolytic Pathway
Paper: Lipopolysaccharide Induces Degradation of Connexin43 in Rat Astrocytes via the Ubiquitin-Proteasome Proteolytic Pathway. Chih-Kai Liao, et al. PLoS One. 2013;8(11):e79350. PMC3827358, F8
Candidate Homo sapiens genes, from OCR of the figure and alias matching: TLR4, CAV3, NEDD4

Caption: LPS treatment down-regulates caveolin-3 levels via TLR4-mediated iNOS activation, which in turn reduces the expression of Cx43. LPS also induces JNK phosphorylation, resulting in GJIC inhibition, gap junction disassembly, and Cx43 degradation by the ubiquitin-proteasome proteolytic pathway.
